Protoporphyrin-IX biosynthesis in Drosophila melanogaster (Fruit fly)

Class: Porphyrin-containing compound metabolism

Sub-pathway: coproporphyrinogen-III from 5-aminolevulinate
Step 4 of 4: Uroporphyrinogen decarboxylase, gene Urod, UniProt Q9V595, EC 4.1.1.37
  uroporphyrinogen III + 4 H(+) => coproporphyrinogen III + 4 CO2 [RHEA:19865]
  Location: Cytoplasm, cytosol
  Function: Catalyzes the decarboxylation of four acetate groups of uroporphyrinogen-III to yield coproporphyrinogen-III.
  Evidence for the pathway: by similarity

Sub-pathway: protoporphyrinogen-IX from coproporphyrinogen-III (O2 route)
Step 1 of 1: Oxygen-dependent coproporphyrinogen-III oxidase, gene Coprox, UniProt Q9V3D2, EC 1.3.3.3
  coproporphyrinogen III + O2 + 2 H(+) = protoporphyrinogen IX + 2 CO2 + 2 H2O [RHEA:18257]
